# 1-alkyl-2-acetylglycerophosphocholine esterase
EC 3.1.1.47
Class: Hydrolases > Acting on ester bonds > Carboxylic-ester hydrolases
Systematic name: 1-alkyl-2-acetyl-sn-glycero-3-phosphocholine acetohydrolase
Also called: 1-alkyl-2-acetyl-sn-glycero-3-phosphocholine acetylhydrolase; alkylacetyl-GPC:acetylhydrolase

Reaction
* 1-alkyl-2-acetyl-sn-glycero-3-phosphocholine + H2O = 1-alkyl-sn-glycero-3-phosphocholine + acetate

Reactions in KEGG
* 2-Acetyl-1-alkyl-sn-glycero-3-phosphocholine + H2O <=> 1-Organyl-2-lyso-sn-glycero-3-phosphocholine + Acetate (R04452)

Substrates
* 1-alkyl-2-acetyl-sn-glycero-3-phosphocholine; H2O

Products
* 1-alkyl-sn-glycero-3-phosphocholine; acetate

Pathways
* Ether lipid metabolism (map00565)
* Metabolic pathways (map01100)

Orthologs
* 60kDa lysophospholipase (ASPG, K13278): human ASPG
* platelet-activating factor acetylhydrolase (PLA2G7, PAFAH, K01062): human PAFAH2, PLA2G7
* platelet-activating factor acetylhydrolase IB subunit beta/gamma (PAFAH1B2_3, K16795): human PAFAH1B2, PAFAH1B3

History
* EC 3.1.1.47 created 1984

References
* Blank ML et al. A specific acetylhydrolase for 1-alkyl-2-acetyl-sn-glycero-3-phosphocholine (a hypotensive and platelet-activating lipid). J Biol Chem 256:175-8 (1981) PMID:7451433
